MNXR137296: Uroporphyrinogen-III C-methyltransferase

Reaction: S-adenosyl-L-homocysteine + sirohydrochlorin = S-adenosyl-L-methionine + uroporphyrinogen III
Not balanced or not checked.
Compounds:
- S-adenosyl-L-homocysteine (MNXM1102167; chebi:57856), C14H20N6O5S, charge 0, SMILES NC1=NC=NC2=C1N=CN2[C@@H]1O[C@H](CSCC[C@H]([NH3+])C(=O)[O-])[C@@H](O)[C@H]1O
- sirohydrochlorin (MNXM740871; chebi:58351), C42H38N4O16, charge -8, SMILES C[C@@]1(CC(=O)[O-])/C2=C/C3=C(CC(=O)[O-])C(CCC(=O)[O-])=C(/C=C4\N=C(/C=C5\N/C(=C\C(=N2)[C@H]1CCC(=O)[O-])[C@@](C)(CC(=O)[O-])[C@@H]5CCC(=O)[O-])C(CC(=O)[O-])=C4CCC(=O)[O-])N3
- S-adenosyl-L-methionine (MNXM1363767; chebi:59789), C15H23N6O5S, charge 1, SMILES C[S+](CC[C@H]([NH3+])C(=O)[O-])C[C@H]1O[C@@H](N2C=NC3=C2N=CN=C3N)[C@H](O)[C@@H]1O
- uroporphyrinogen III (MNXM414; chebi:57308), C40H36N4O16, charge -8, SMILES O=C([O-])CCC1=C2CC3=C(CCC(=O)[O-])C(CC(=O)[O-])=C(CC4=C(CC(=O)[O-])C(CCC(=O)[O-])=C(CC5=C(CC(=O)[O-])C(CCC(=O)[O-])=C(CC(=C1CC(=O)[O-])N2)N5)N4)N3

The same reaction in each source database:
- ModelSEED rxn13026 (Uroporphyrinogen-III C-methyltransferase; MET1): S-Adenosyl-L-methionine + UroporphyrinogenIII = S-Adenosyl-homocysteine + Sirohydrochlorin
